CcpA regulon
Streptococcus suis P1/7, CollecTF

Regulator gene: R4NTK7

Activated targets (9):
- SSU0580: site ATGTGAGCGTTTTCAA at NC_012925.1:603640-603655, Consensus search, DNA-array expression analysis, EMSA, GFP Promoter Fusion, Site directed mutagenesis, PMID 24673665
- SSU0191: site TTGAAAACACTTTCTA at NC_012925.1:191254-191269, ChIP-Seq, DNA-array expression analysis, Motif-discovery, PMID 24673665; site GTTTTTCATTTATTTTCAAGT at NC_012925.1:191282-191302, ChIP-Seq, DNA-array expression analysis, Motif-discovery, PMID 24673665
- SSU0927: site ATGTAAACATTTTCAA at NC_012925.1:956054-956069, ChIP-Seq, DNA-array expression analysis, Motif-discovery, PMID 24673665
- SSU0249: site GAGTAAACGTTTTCTT at NC_012925.1:254690-254705, ChIP-Seq, DNA-array expression analysis, Motif-discovery, PMID 24673665
- SSU1320: site TTTTTTCTTGAAAAATCCCTT at NC_012925.1:1352524-1352544, ChIP-Seq, DNA-array expression analysis, Motif-discovery, PMID 24673665
- SSU1929: site ATGAAAACCCTTTCTT at NC_012925.1:1967451-1967466, ChIP-Seq, DNA-array expression analysis, Motif-discovery, PMID 24673665
- SSU1202: site TTGAAACCACTTTCAA at NC_012925.1:1226297-1226312, ChIP-Seq, DNA-array expression analysis, Motif-discovery, PMID 24673665
- SSU0515: site AAGATAACGTTTTCCA at NC_012925.1:552748-552763, ChIP-Seq, DNA-array expression analysis, Motif-discovery, PMID 24673665
- SSU1968: site ACTTTTCTTTCAATTTTCCAA at NC_012925.1:2005052-2005072, ChIP-Seq, DNA-array expression analysis, Motif-discovery, PMID 24673665

Repressed targets (15):
- SSU0871: site AAGGAAACGCTTTCAT at NC_012925.1:896122-896137, Consensus search, DNA-array expression analysis, EMSA, GFP Promoter Fusion, Site directed mutagenesis, PMID 24673665
- SSU0261: site ATGGAAGCGTTTTCTT at NC_012925.1:266750-266765, ChIP-Seq, DNA-array expression analysis, Motif-discovery, PMID 24673665
- SSU0675: site ATGGAAGCGTTTTCAA at NC_012925.1:700751-700766, ChIP-Seq, DNA-array expression analysis, Motif-discovery, PMID 24673665
- SSU1637: site ATTGAACCGTTTTCTT at NC_012925.1:1653438-1653453, ChIP-Seq, DNA-array expression analysis, Motif-discovery, PMID 24673665; site GGTTTTCACAAAAATTTCTGT at NC_012925.1:1653457-1653477, ChIP-Seq, DNA-array expression analysis, Motif-discovery, PMID 24673665
- SSU0680: site CTTTTTCATAAATTTTGCCTT at NC_012925.1:708518-708538, ChIP-Seq, DNA-array expression analysis, Motif-discovery, PMID 24673665
- SSU0644: site TATTAAACGCTTTCAT at NC_012925.1:667654-667669, ChIP-Seq, DNA-array expression analysis, Motif-discovery, PMID 24673665
- SSU1230: site GAGATAGCGCTTACAT at NC_012925.1:1259792-1259807, ChIP-Seq, DNA-array expression analysis, Motif-discovery, PMID 24673665
- SSU1265: site TTGTAAACGTTTTCTT at NC_012925.1:1296238-1296253, ChIP-Seq, DNA-array expression analysis, Motif-discovery, PMID 24673665
- SSU1836: site TTTTTTCAAGAAATTTATCAA at NC_012925.1:1861536-1861556, ChIP-Seq, DNA-array expression analysis, Motif-discovery, PMID 24673665
- SSU1915: site ATAAAAACGCTTGCAA at NC_012925.1:1947597-1947612, ChIP-Seq, DNA-array expression analysis, Motif-discovery, PMID 24673665
- SSU0395: site TTGCAACCGTTTTCTT at NC_012925.1:420138-420153, ChIP-Seq, DNA-array expression analysis, Motif-discovery, PMID 24673665
- SSU0613: site TCGAAAACGATTTCAA at NC_012925.1:639101-639116, ChIP-Seq, DNA-array expression analysis, Motif-discovery, PMID 24673665
- SSU1480: site ATAGAAGCGTTTTCAT at NC_012925.1:1497104-1497119, ChIP-Seq, DNA-array expression analysis, Motif-discovery, PMID 24673665
- SSU1578: site CCCTTTCTTTCATTTTTTCAA at NC_012925.1:1584676-1584696, ChIP-Seq, DNA-array expression analysis, Motif-discovery, PMID 24673665
- SSU0688: site ATGATAACGCTTTCTT at NC_012925.1:716910-716925, ChIP-Seq, DNA-array expression analysis, Motif-discovery, PMID 24673665

Targets with both effects (1):
- SSU0870: site AAGGAAACGCTTTCAT at NC_012925.1:896122-896137, ChIP-Seq, DNA-array expression analysis, Motif-discovery, PMID 24673665; site TATTTTCATTTTTCTTTTCAA at NC_012925.1:896087-896107, ChIP-Seq, DNA-array expression analysis, Motif-discovery, PMID 24673665

Targets with no stated sign (18):
- SSU1611: site TTGAAAACTTTTTCTA at NC_012925.1:1618054-1618069, ChIP-Seq, DNA-array expression analysis, Motif-discovery, PMID 24673665; site GTTTTTCTGAAATTTTCATAC at NC_012925.1:1617876-1617896, ChIP-Seq, DNA-array expression analysis, Motif-discovery, PMID 24673665
- SSU1741: site ATTTTTCAGAAAATTTCCATT at NC_012925.1:1759739-1759759, ChIP-Seq, DNA-array expression analysis, Motif-discovery, PMID 24673665
- SSU1682: site AATTTTCAGAAAATTTCTTGA at NC_012925.1:1698200-1698220, ChIP-Seq, DNA-array expression analysis, Motif-discovery, PMID 24673665
- SSU0735: site TCTTTTCATAAAAATTCCAAT at NC_012925.1:766170-766190, ChIP-Seq, DNA-array expression analysis, Motif-discovery, PMID 24673665
- SSU1758: site GATTTTCAGTACATTTTTCAC at NC_012925.1:1779303-1779323, ChIP-Seq, DNA-array expression analysis, Motif-discovery, PMID 24673665
- SSU0329: site TTGTAATCGTTTTCTT at NC_012925.1:347939-347954, ChIP-Seq, DNA-array expression analysis, Motif-discovery, PMID 24673665
- SSU1369: site TTGTAAGCCTTTTCTT at NC_012925.1:1396119-1396134, ChIP-Seq, DNA-array expression analysis, Motif-discovery, PMID 24673665
- SSU1849: site AAGAAAACGTTTGCAA at NC_012925.1:1880372-1880387, ChIP-Seq, DNA-array expression analysis, Motif-discovery, PMID 24673665
- SSU1927: site ATTAAAACGCTTTCTT at NC_012925.1:1963636-1963651, ChIP-Seq, DNA-array expression analysis, Motif-discovery, PMID 24673665
- SSU0482: site TTGCAAGCATTTTCTA at NC_012925.1:513861-513876, ChIP-Seq, DNA-array expression analysis, Motif-discovery, PMID 24673665
- SSU0355: site GCGTAACCGTTTTCTT at NC_012925.1:380178-380193, ChIP-Seq, DNA-array expression analysis, Motif-discovery, PMID 24673665; site GCTTTTCCGTAATATTTTAAA at NC_012925.1:380116-380136, ChIP-Seq, DNA-array expression analysis, Motif-discovery, PMID 24673665
- SSU1172: site CAGAAAACGGTTACAA at NC_012925.1:1193426-1193441, ChIP-Seq, DNA-array expression analysis, Motif-discovery, PMID 24673665
- SSU1826: site TCTTTTCTGAAAATATTTTGT at NC_012925.1:1852762-1852782, ChIP-Seq, DNA-array expression analysis, Motif-discovery, PMID 24673665
- SSU1850: site GTGCAAACGTTTTCTT at NC_012925.1:1881492-1881507, ChIP-Seq, DNA-array expression analysis, Motif-discovery, PMID 24673665
- SSU1665: site TTTTTTCCAAATTTTTCTCAC at NC_012925.1:1679071-1679091, ChIP-Seq, DNA-array expression analysis, Motif-discovery, PMID 24673665
- SSU0757: site CTTTTTCATAACTTTTCCTCC at NC_012925.1:789629-789649, ChIP-Seq, DNA-array expression analysis, Motif-discovery, PMID 24673665
- SSU0953: site TTTTTTCATTTCATTTTTTCC at NC_012925.1:978947-978967, ChIP-Seq, DNA-array expression analysis, Motif-discovery, PMID 24673665
- SSU1231: site GTTTTTCCAACAATTTCCGGA at NC_012925.1:1261732-1261752, ChIP-Seq, DNA-array expression analysis, Motif-discovery, PMID 24673665
